One subsystem of Human-GEM, a genome-scale metabolic model of Homo sapiens: 4012 reactions and 533 genes (part 14 of 22).

reaction | equation | compartment | EC | gene rule | PMID
transport of ADP (cytosol to peroxisome) and AMP (peroxisome to cytosol) | ADP [cytosol] + AMP [peroxisome] <=> ADP [peroxisome] + AMP [cytosol] | several | - | SLC25A17 | 12445829, 16756494, 22185573
transport of sarcosine (cytosol to peroxisome) | sarcosine [cytosol] <=> sarcosine [peroxisome] | several | - | PXMP2 | 19352492
transport of H2O2 (cytosol to peroxisome) | H2O2 [cytosol] <=> H2O2 [peroxisome] | several | - | - | 31129117, 31672544
transport of hydroxypyruvate (cytosol to peroxisome) | hydroxypyruvate [cytosol] <=> hydroxypyruvate [peroxisome] | several | - | PXMP2 | 19352492
transport of H2O (cytosol to peroxisome) | H2O [cytosol] <=> H2O [peroxisome] | several | - | - | 3888072, 4684694
transport of O2 (cytosol to peroxisome) | O2 [cytosol] <=> O2 [peroxisome] | several | - | - | -
ATP:ADP phosphatransferase | ADP [cytosol] + ATP [peroxisome] <=> ADP [peroxisome] + ATP [cytosol] | several | - | NME3 or NME4 or NME7 or AK9 or NME6 or NME1 or NME2 | 1459, 18406340, 8132483, 14598172
transport of CO2 (cytosol to peroxisome) | CO2 [cytosol] <=> CO2 [peroxisome] | several | - | - | 3888072, 911815
transport of formyl-CoA (cytosol to peroxisome) | formyl-CoA [cytosol] <=> formyl-CoA [peroxisome] | several | - | - | 11300510, 16171773, 18288723, 3768436, 911815
transport of H+ and Pi (cytosol to peroxisome) | H+ [cytosol] + Pi [cytosol] <=> H+ [peroxisome] + Pi [peroxisome] | several | - | - | 8691743
transport of PPi (cytosol to peroxisome) | PPi [cytosol] <=> PPi [peroxisome] | several | - | PXMP2 | 3031070, 6253473, 19352492
transport of Na+ (cytosol to peroxisome) | Na+ [cytosol] <=> Na+ [peroxisome] | several | - | - | -
transport of spermidine (cytosol to peroxisome) | spermidine [cytosol] <=> spermidine [peroxisome] | several | - | PXMP2 | 19352492
transport of acylglycerone-phosphate (cytosol to peroxisome) | acylglycerone-phosphate [cytosol] <=> acylglycerone-phosphate [peroxisome] | several | - | - | -
transport of alkyl-glycerone-3-phosphate (cytosol to peroxisome) | alkyl-glycerone-3-phosphate [cytosol] <=> alkyl-glycerone-3-phosphate [peroxisome] | several | - | - | -
transport of glyoxalate (cytosol to peroxisome) | glyoxalate [cytosol] <=> glyoxalate [peroxisome] | several | - | PXMP2 | 19352492
transport of NADP+ (peroxisome to cytosol) | NADP+ [peroxisome] => NADP+ [cytosol] | several | - | - | -
transport of NADPH (cytosol to peroxisome) | NADPH [cytosol] => NADPH [peroxisome] | several | - | - | -
transport of 1-piperideine-6-carboxylate (cytosol to peroxisome) | 1-piperideine-6-carboxylate [cytosol] <=> 1-piperideine-6-carboxylate [peroxisome] | several | - | PXMP2 | 19352492
transport of acetaldehyde (cytosol to peroxisome) | acetaldehyde [cytosol] <=> acetaldehyde [peroxisome] | several | - | - | -
transport of O2- (cytosol to peroxisome) | O2- [cytosol] <=> O2- [peroxisome] | several | - | - | -
transport of ethanol (cytosol to peroxisome) | ethanol [cytosol] <=> ethanol [peroxisome] | several | - | - | -
transport of urate (peroxisome to cytosol) | urate [peroxisome] => urate [cytosol] | several | - | PXMP2 | 19352492
transport of NH3 (cytosol to peroxisome) | NH3 [cytosol] <=> NH3 [peroxisome] | several | - | - | -
transport of D-arginine (cytosol to peroxisome) | D-arginine [cytosol] <=> D-arginine [peroxisome] | several | - | PXMP2 | 19352492
transport of OAA (peroxisome to cytosol) | OAA [peroxisome] <=> OAA [cytosol] | several | - | PXMP2 | 19352492
Transport of Oxaloacetate, Proton Symport | H+ [cytosol] + OAA [cytosol] <=> H+ [extracellular] + OAA [extracellular] | several | - | - | 10722937
transport of NADPH (cytosol to nucleus) | NADPH [cytosol] <=> NADPH [nucleus] | several | - | - | -
transport of acetyl-CoA (cytosol to nucleus) | acetyl-CoA [cytosol] <=> acetyl-CoA [nucleus] | several | - | - | -
transport of H+ (cytosol to nucleus) | H+ [cytosol] <=> H+ [nucleus] | several | - | - | -
transport of deamido-NAD (cytosol to nucleus) | deamido-NAD [cytosol] <=> deamido-NAD [nucleus] | several | - | - | -
transport of NH3 (cytosol to nucleus) | NH3 [cytosol] <=> NH3 [nucleus] | several | - | - | -
transport of CMP-N-acetylneuraminate (cytosol to nucleus) | CMP-N-acetylneuraminate [cytosol] <=> CMP-N-acetylneuraminate [nucleus] | several | - | - | -
transport of 4alpha-hydroxytetrahydrobiopterin (cytosol to nucleus) | 4alpha-hydroxytetrahydrobiopterin [cytosol] <=> 4alpha-hydroxytetrahydrobiopterin [nucleus] | several | - | - | -
transport of H2O (cytosol to nucleus) | H2O [cytosol] <=> H2O [nucleus] | several | - | - | -
transport of O2 (cytosol to nucleus) | O2 [cytosol] <=> O2 [nucleus] | several | - | - | -
transport of CoA (cytosol to nucleus) | CoA [cytosol] <=> CoA [nucleus] | several | - | - | 14598172
transport of PPi (cytosol to nucleus) | PPi [cytosol] <=> PPi [nucleus] | several | - | - | -
transport of CTP (cytosol to nucleus) | CTP [cytosol] <=> CTP [nucleus] | several | - | - | -
transport of thioredoxin (cytosol to nucleus) | thioredoxin [cytosol] <=> thioredoxin [nucleus] | several | - | - | -
transport of oxidized thioredoxin (cytosol to nucleus) | oxidized thioredoxin [cytosol] <=> oxidized thioredoxin [nucleus] | several | - | - | -
transport of 5-pp-inspP5 (cytosol to nucleus) | 5-pp-inspP5 [cytosol] <=> 5-pp-inspP5 [nucleus] | several | - | - | -
transport of biocytin (cytosol to nucleus) | biocytin [cytosol] <=> biocytin [nucleus] | several | - | - | -
transport of AMP (cytosol to nucleus) | AMP [cytosol] <=> AMP [nucleus] | several | - | - | -
transport of H2O2 (cytosol to nucleus) | H2O2 [cytosol] <=> H2O2 [nucleus] | several | - | - | -
transport of Pi (cytosol to nucleus) | Pi [cytosol] <=> Pi [nucleus] | several | - | - | -
transport of SAM (cytosol to nucleus) | SAM [cytosol] <=> SAM [nucleus] | several | - | - | -
transport of SAH (cytosol to nucleus) | SAH [cytosol] <=> SAH [nucleus] | several | - | - | -
transport of NAD+ (cytosol to nucleus) | NAD+ [cytosol] <=> NAD+ [nucleus] | several | - | - | -
transport of ATP (cytosol to nucleus) | ATP [cytosol] <=> ATP [nucleus] | several | - | - | -
transport of GTP (cytosol to nucleus) | GTP [cytosol] <=> GTP [nucleus] | several | - | - | -
transport of dITP (cytosol to nucleus) | dITP [cytosol] <=> dITP [nucleus] | several | - | - | -
transport of dTDP (cytosol to nucleus) | dTDP [cytosol] <=> dTDP [nucleus] | several | - | - | -
transport of dTTP (cytosol to nucleus) | dTTP [cytosol] <=> dTTP [nucleus] | several | - | - | -
transport of dATP (cytosol to nucleus) | dATP [cytosol] <=> dATP [nucleus] | several | - | - | -
transport of dIDP (cytosol to nucleus) | dIDP [cytosol] <=> dIDP [nucleus] | several | - | - | -
transport of [protein]-L-lysine (cytosol to nucleus) | [protein]-L-lysine [cytosol] => [protein]-L-lysine [nucleus] | several | - | IPO4 | 36103578
transport of [protein]-N6,N6,N6-trimethyl-L-lysine (nucleus to endoplasmic reticulum) | [protein]-N6,N6,N6-trimethyl-L-lysine [nucleus] => [protein]-N6,N6,N6-trimethyl-L-lysine [endoplasmic reticulum] | several | - | - | -
transport of cGMP (cytosol to nucleus) | cGMP [cytosol] <=> cGMP [nucleus] | several | - | - | -
transport of O2- (cytosol to nucleus) | O2- [cytosol] <=> O2- [nucleus] | several | - | - | -
transport of nicotinamide D-ribonucleotide (cytosol to nucleus) | nicotinamide D-ribonucleotide [cytosol] <=> nicotinamide D-ribonucleotide [nucleus] | several | - | - | -
transport of PI pool (cytosol to nucleus) | PI pool [cytosol] <=> PI pool [nucleus] | several | - | - | 29937227, 32530796
transport of phosphatidylinositol-4,5-bisphosphate (cytosol to nucleus) | phosphatidylinositol-4,5-bisphosphate [cytosol] <=> phosphatidylinositol-4,5-bisphosphate [nucleus] | several | - | - | 29937227, 32530796
transport of 1-phosphatidyl-1D-myo-inositol-4-phosphate (cytosol to nucleus) | 1-phosphatidyl-1D-myo-inositol-4-phosphate [cytosol] <=> 1-phosphatidyl-1D-myo-inositol-4-phosphate [nucleus] | several | - | - | 29937227, 32530796
transport of 1D-myo-inositol-1,3,4,5,6-pentakisphosphate (cytosol to nucleus) | 1D-myo-inositol-1,3,4,5,6-pentakisphosphate [cytosol] <=> 1D-myo-inositol-1,3,4,5,6-pentakisphosphate [nucleus] | several | - | - | -
transport of 1D-myo-inositol-1,3,4,6-tetrakisphosphate (cytosol to nucleus) | 1D-myo-inositol-1,3,4,6-tetrakisphosphate [cytosol] <=> 1D-myo-inositol-1,3,4,6-tetrakisphosphate [nucleus] | several | - | - | -
transport of 1D-myo-inositol-1,4-bisphosphate (cytosol to nucleus) | 1D-myo-inositol-1,4-bisphosphate [cytosol] <=> 1D-myo-inositol-1,4-bisphosphate [nucleus] | several | - | - | -
transport of myo-inositol-hexakisphosphate (cytosol to nucleus) | myo-inositol-hexakisphosphate [cytosol] <=> myo-inositol-hexakisphosphate [nucleus] | several | - | - | -
transport of 1D-myo-inositol-bisdiphosphate-tetrakisphosphate (cytosol to nucleus) | 1D-myo-inositol-bisdiphosphate-tetrakisphosphate [cytosol] <=> 1D-myo-inositol-bisdiphosphate-tetrakisphosphate [nucleus] | several | - | - | -
transport of triphosphate (cytosol to nucleus) | triphosphate [cytosol] <=> triphosphate [nucleus] | several | - | - | -
transport of tetrahydrobiopterin (nucleus to cytosol) | tetrahydrobiopterin [nucleus] <=> tetrahydrobiopterin [cytosol] | several | - | - | -
Transport of 5,6,7,8-Tetrahydrobiopterin | tetrahydrobiopterin [cytosol] <=> tetrahydrobiopterin [extracellular] | several | - | - | 24870542
transport of 1,2-diacylglycerol-LD-TAG pool (nucleus to cytosol) | 1,2-diacylglycerol-LD-TAG pool [nucleus] <=> 1,2-diacylglycerol-LD-TAG pool [cytosol] | several | - | - | 29937227, 32530796
Diacylglycerol Transport | 1,2-diacylglycerol-LD-TAG pool [extracellular] <=> 1,2-diacylglycerol-LD-TAG pool [cytosol] | several | - | - | -
transport of se-adenosylselenomethionine (cytosol to nucleus) | se-adenosylselenomethionine [cytosol] <=> se-adenosylselenomethionine [nucleus] | several | - | - | -
transport of se-adenosyl-L-selenohomocysteine (cytosol to nucleus) | se-adenosyl-L-selenohomocysteine [cytosol] <=> se-adenosyl-L-selenohomocysteine [nucleus] | several | - | - | -
transport of D-glucitol (cytosol to lysosome) | D-glucitol [cytosol] <=> D-glucitol [lysosome] | several | - | ARCN1 or COPE or COPG2 or COPG1 | -
transport of NADPH (cytosol to lysosome) | NADPH [cytosol] => NADPH [lysosome] | several | - | - | -
transport of ADP (cytosol to lysosome) | ADP [cytosol] => ADP [lysosome] | several | - | - | -
transport of D-galactosyl-N-acylsphingosine (cytosol to lysosome) | D-galactosyl-N-acylsphingosine [cytosol] <=> D-galactosyl-N-acylsphingosine [lysosome] | several | - | - | -
transport of SM pool (cytosol to lysosome) | SM pool [cytosol] <=> SM pool [lysosome] | several | - | - | -
transport of SM pool (lysosome to endoplasmic reticulum) | SM pool [lysosome] => SM pool [endoplasmic reticulum] | several | - | - | -
transport of SM pool (cytosol to endoplasmic reticulum) | SM pool [cytosol] <=> SM pool [endoplasmic reticulum] | several | - | - | -
transport of sphingosine (cytosol to lysosome) | sphingosine [cytosol] <=> sphingosine [lysosome] | several | - | - | -
transport of globotriaosylceramide (cytosol to lysosome) | globotriaosylceramide [cytosol] <=> globotriaosylceramide [lysosome] | several | - | - | -
transport of GM1 (cytosol to lysosome) | GM1 [cytosol] <=> GM1 [lysosome] | several | - | - | -
transport of psychosine (cytosol to lysosome) | psychosine [cytosol] <=> psychosine [lysosome] | several | - | - | -
transport of PAPS (cytosol to lysosome) | PAPS [cytosol] <=> PAPS [lysosome] | several | - | - | -
transport of estrone (cytosol to lysosome) | estrone [cytosol] <=> estrone [lysosome] | several | - | - | -
transport of 4-hydroxy-17beta-estradiol (cytosol to lysosome) | 4-hydroxy-17beta-estradiol [cytosol] <=> 4-hydroxy-17beta-estradiol [lysosome] | several | - | - | -
transport of 17beta-estradiol-3,4-semiquinone (cytosol to lysosome) | 17beta-estradiol-3,4-semiquinone [cytosol] <=> 17beta-estradiol-3,4-semiquinone [lysosome] | several | - | - | -
transport of 17beta-estradiol-2,3-semiquinone (cytosol to lysosome) | 17beta-estradiol-2,3-semiquinone [cytosol] <=> 17beta-estradiol-2,3-semiquinone [lysosome] | several | - | - | -
transport of chitobiose (extracellular to lysosome) | chitobiose [extracellular] => chitobiose [lysosome] | several | - | - | 17267599
transport of H2O (cytosol to lysosome) | H2O [cytosol] => H2O [lysosome] | several | - | - | 3888072, 4684694
transport of O2 (cytosol to lysosome) | O2 [cytosol] <=> O2 [lysosome] | several | - | - | -
ATP:ADP phosphatransferase | ADP [lysosome] + ATP [cytosol] => ADP [cytosol] + ATP [lysosome] | several | - | NME3 or NME4 or NME7 or AK9 or NME6 or NME1 or NME2 | 1459, 18406340, 8132483, 14598172
transport of N-acetylglucosamine (lysosome to cytosol) | N-acetylglucosamine [lysosome] => N-acetylglucosamine [cytosol] | several | - | - | 3988731, 6706970, 7050120
transport of N-acetylglucosamine (cytosol to endoplasmic reticulum) | N-acetylglucosamine [cytosol] <=> N-acetylglucosamine [endoplasmic reticulum] | several | - | - | 3988731, 6706970, 7050120
transport of N-acetylglucosamine (lysosome to endoplasmic reticulum) | N-acetylglucosamine [lysosome] <=> N-acetylglucosamine [endoplasmic reticulum] | several | - | - | 3988731, 6706970, 7050120
transport of Pi (lysosome to cytosol) | Pi [lysosome] => Pi [cytosol] | several | - | - | 8691743
transport of arginine (lysosome to cytosol) | arginine [lysosome] => arginine [cytosol] | several | - | - | 17466261, 7718542, 10049700, 10072483, 10391915, 10574970, 11004451, 11311135, 11389679, 11557028, 11564694, 11742812, 11827462, 12117417, 12824232, 14574404, 14770310, 7690540, 9751058, 9759917, 12883891, 16288981, 1904693, 4424190, 6432599, 9868191, 15465786, 16082501
transport of asparagine (lysosome to cytosol) | asparagine [lysosome] => asparagine [cytosol] | several | - | SLC36A1 | 11452978
transport of aspartate (lysosome to cytosol) | aspartate [lysosome] => aspartate [cytosol] | several | - | SLC36A1 | -
transport of cysteine (lysosome to cytosol) | cysteine [lysosome] => cysteine [cytosol] | several | - | - | 911815
transport of glutamine (lysosome to cytosol) | glutamine [lysosome] => glutamine [cytosol] | several | - | SLC36A1 | 11311135, 11742806, 15280038, 16785209, 9829974
transport of glycine (lysosome to cytosol) | glycine [lysosome] => glycine [cytosol] | several | - | SLC36A1 | 16171773, 911815
transport of histidine (lysosome to cytosol) | histidine [lysosome] => histidine [cytosol] | several | - | SLC36A1 | 14770310, 11004451, 15465786, 16082501, 17466261, 7718542, 10049700, 10072483, 10391915, 10574970, 11311135, 11389679, 11557028, 11564694, 11742812, 11827462, 12117417, 12824232, 14574404, 7690540, 9751058, 9759917, 12883891, 16288981, 1904693, 4424190, 6432599, 9868191
transport of leucine (lysosome to cytosol) | leucine [lysosome] => leucine [cytosol] | several | - | SLC36A1 | 911815, 12930836, 16288981
transport of lysine (lysosome to cytosol) | lysine [lysosome] => lysine [cytosol] | several | - | SLC36A1 | 17466261, 7718542, 10049700, 10072483, 10391915, 10574970, 11004451, 11311135, 11389679, 11557028, 11564694, 11742812, 11827462, 12117417, 12824232, 14574404, 14770310, 7690540, 9751058, 9759917, 12883891, 16288981, 1904693, 4424190, 6432599, 9868191, 15465786, 16082501
transport of methionine (lysosome to cytosol) | methionine [lysosome] => methionine [cytosol] | several | - | - | 12930836, 16288981, 911815, 10049700, 10574970, 11389679, 11557028, 11564694, 12824232, 14574404
transport of phenylalanine (lysosome to cytosol) | phenylalanine [lysosome] => phenylalanine [cytosol] | several | - | SLC36A1 | 10049700, 10574970, 11389679, 11557028, 11564694, 12824232, 14574404
transport of proline (lysosome to cytosol) | proline [lysosome] => proline [cytosol] | several | - | SLC36A1 | 11004451, 911815
transport of serine (lysosome to cytosol) | serine [lysosome] => serine [cytosol] | several | - | SLC36A1 | 11004451, 911815
transport of tryptophan (lysosome to cytosol) | tryptophan [lysosome] => tryptophan [cytosol] | several | - | SLC36A1 | -
transport of tyrosine (lysosome to cytosol) | tyrosine [lysosome] => tyrosine [cytosol] | several | - | OCA2 | 12930836, 16288981, 911815, 10049700, 10574970, 11389679, 11557028, 11564694, 12824232, 14574404
transport of valine (lysosome to cytosol) | valine [lysosome] => valine [cytosol] | several | - | SLC36A1 | -
transport of alanine (lysosome to cytosol) | alanine [lysosome] => alanine [cytosol] | several | - | SLC36A1 | 4684694, 911815
transport of isoleucine (lysosome to cytosol) | isoleucine [lysosome] => isoleucine [cytosol] | several | - | SLC36A1 | 11004451, 11078698, 11311135, 11742806, 16785209, 911815
transport of threonine (lysosome to cytosol) | threonine [lysosome] => threonine [cytosol] | several | - | - | 911815
transport of glutamate (lysosome to cytosol) | glutamate [lysosome] => glutamate [cytosol] | several | - | SLC36A1 | -
transport of GM2A (cytosol to lysosome) | GM2A [cytosol] => GM2A [lysosome] | several | - | - | -
transport of apocytochrome-C (cytosol to lysosome) | apocytochrome-C [cytosol] => apocytochrome-C [lysosome] | several | - | - | -
transport of LPL (cytosol to lysosome) | LPL [cytosol] => LPL [lysosome] | several | - | - | -
transport of [protein]-L-serine (cytosol to lysosome) | [protein]-L-serine [cytosol] <=> [protein]-L-serine [lysosome] | several | - | - | -
transport of [protein]-L-serine (lysosome to endoplasmic reticulum) | [protein]-L-serine [lysosome] <=> [protein]-L-serine [endoplasmic reticulum] | several | - | - | -
transport of [protein]-L-serine (Golgi apparatus to lysosome) | [protein]-L-serine [Golgi apparatus] <=> [protein]-L-serine [lysosome] | several | - | - | -
transport of D-xylose (lysosome to cytosol) | D-xylose [lysosome] => D-xylose [cytosol] | several | - | - | -
transport of D-xylose (cytosol to extracellular) | D-xylose [cytosol] <=> D-xylose [extracellular] | several | - | SLC2A3 | -
transport of [protein]-L-asparagine (cytosol to lysosome) | [protein]-L-asparagine [cytosol] <=> [protein]-L-asparagine [lysosome] | several | - | - | -
transport of [protein]-L-asparagine (lysosome to endoplasmic reticulum) | [protein]-L-asparagine [lysosome] <=> [protein]-L-asparagine [endoplasmic reticulum] | several | - | - | -
transport of mannose (lysosome to cytosol) | mannose [lysosome] => mannose [cytosol] | several | - | - | -
transport of mannose (cytosol to extracellular) | mannose [cytosol] <=> mannose [extracellular] | several | - | SLC2A3 or SLC2A1 or SLC2A2 | 12750891
transport of mannose (extracellular to cytosol) | mannose [extracellular] + Na+ [extracellular] => mannose [cytosol] + Na+ [cytosol] | several | - | SLC5A9 | -
transport of UDP-N-acetyl-D-galactosamine (cytosol to lysosome) | UDP-N-acetyl-D-galactosamine [cytosol] <=> UDP-N-acetyl-D-galactosamine [lysosome] | several | - | - | -
transport of adenine (cytosol to lysosome) | adenine [cytosol] <=> adenine [lysosome] | several | - | SLC29A3 | -
transport of AMP (cytosol to lysosome) | AMP [cytosol] <=> AMP [lysosome] | several | - | - | -
transport of CMP (cytosol to lysosome) | CMP [cytosol] <=> CMP [lysosome] | several | - | - | -
transport of dTMP (cytosol to lysosome) | dTMP [cytosol] <=> dTMP [lysosome] | several | - | - | -
transport of CoA (cytosol to lysosome) | CoA [cytosol] <=> CoA [lysosome] | several | - | - | -
transport of dephospho-CoA (cytosol to lysosome) | dephospho-CoA [cytosol] <=> dephospho-CoA [lysosome] | several | - | - | -
transport of H2O2 (cytosol to lysosome) | H2O2 [cytosol] <=> H2O2 [lysosome] | several | - | - | 8386686
transport of de-Fuc form of PA6 (extracellular to lysosome) | de-Fuc form of PA6 [extracellular] => de-Fuc form of PA6 [lysosome] | several | - | - | -
transport of 10-formyl-THF (cytosol to lysosome) | 10-formyl-THF [cytosol] <=> 10-formyl-THF [lysosome] | several | - | - | -
transport of pentaglutamyl-folate(DHF) (cytosol to lysosome) | pentaglutamyl-folate(DHF) [cytosol] => pentaglutamyl-folate(DHF) [lysosome] | several | - | - | -
transport of dihydrofolate (cytosol to lysosome) | dihydrofolate [cytosol] <=> dihydrofolate [lysosome] | several | - | - | -
transport of alpha-GalNAc-globoside (cytosol to lysosome) | alpha-GalNAc-globoside [cytosol] <=> alpha-GalNAc-globoside [lysosome] | several | - | - | -
transport of globoside (cytosol to lysosome) | globoside [cytosol] <=> globoside [lysosome] | several | - | - | -
transport of sulfatide galactocerebroside (cytosol to lysosome) | sulfatide galactocerebroside [cytosol] <=> sulfatide galactocerebroside [lysosome] | several | - | - | -
transport of digalactosylceramide (cytosol to lysosome) | digalactosylceramide [cytosol] <=> digalactosylceramide [lysosome] | several | - | - | -
transport of N-acetylgalactosamine (lysosome to cytosol) | N-acetylgalactosamine [lysosome] => N-acetylgalactosamine [cytosol] | several | - | - | -
N-Acetylgalactosamine Export | N-acetylgalactosamine [cytosol] => N-acetylgalactosamine [extracellular] | several | - | - | 25901891
transport of dAMP (cytosol to lysosome) | dAMP [cytosol] <=> dAMP [lysosome] | several | - | - | -
transport of maltose (cytosol to lysosome) | maltose [cytosol] <=> maltose [lysosome] | several | - | - | -
transport of maltotriose (cytosol to lysosome) | maltotriose [cytosol] <=> maltotriose [lysosome] | several | - | - | -
transport of methanol (cytosol to lysosome) | methanol [cytosol] <=> methanol [lysosome] | several | - | - | -
transport of galactose (lysosome to cytosol) | galactose [lysosome] => galactose [cytosol] | several | - | - | -
transport of galactose (cytosol to extracellular) | galactose [cytosol] <=> galactose [extracellular] | several | - | SLC2A3 or SLC2A1 or SLC2A2 or SLC2A10 | 11780753, 11882499, 12750891, 16669350, 1701966, 3399500
transport of galactose (extracellular to cytosol) | galactose [extracellular] + Na+ [extracellular] => galactose [cytosol] + Na+ [cytosol] | several | - | - | -
D-Galactose Transport via Proton Symport | galactose [extracellular] + 2 H+ [extracellular] <=> galactose [cytosol] + 2 H+ [cytosol] | several | - | - | 11024018, 11034615, 12748858, 2490366, 8063771
transport of galactose (extracellular to cytosol) | galactose [extracellular] + 2 Na+ [extracellular] => galactose [cytosol] + 2 Na+ [cytosol] | several | - | SLC5A1 | -
transport of UDP (cytosol to lysosome) | UDP [cytosol] <=> UDP [lysosome] | several | - | - | -
transport of 6-deoxy-L-galactose (lysosome to cytosol) | 6-deoxy-L-galactose [lysosome] => 6-deoxy-L-galactose [cytosol] | several | - | - | -
transport of glucose (lysosome to cytosol) | glucose [lysosome] => glucose [cytosol] | several | - | - | -
transport of glucose (cytosol to extracellular) | glucose [cytosol] <=> glucose [extracellular] | several | - | SLC2A3 or SLC2A9 or SLC2A1 or SLC2A11 or SLC2A8 or SLC2A5 or SLC2A12 or SLC2A6 or SLC2A2 or SLC2A14 or SLC2A4 or SLC2A7 or SLC2A10 | 11780753, 11780754, 11882499, 16314530, 16669350, 9770484
transport of glucose (extracellular to cytosol) | glucose [extracellular] + Na+ [extracellular] => glucose [cytosol] + Na+ [cytosol] | several | - | SLC5A9 or SLC5A2 or SLC5A10 or SLC5A11 | 12748858
transport of glucose (cytosol to Golgi apparatus) | glucose [cytosol] <=> glucose [Golgi apparatus] | several | - | SLC2A1 | -
transport of glucose (cytosol to endoplasmic reticulum) | glucose [cytosol] <=> glucose [endoplasmic reticulum] | several | - | SLC2A1 | 11780753, 11780754, 11882499, 16314530, 16669350, 9770484
Glucose Transport via Membrane Vesicle | glucose [endoplasmic reticulum] => glucose [extracellular] | several | - | - | 11882499
transport of glucose (extracellular to cytosol) | glucose [extracellular] + 2 Na+ [extracellular] => glucose [cytosol] + 2 Na+ [cytosol] | several | - | SLC5A1 | -
Transport of D-Glucose via Proton Symport | glucose [extracellular] + 2 H+ [extracellular] <=> glucose [cytosol] + 2 H+ [cytosol] | several | - | SLC5A1 | 11024018, 11034615, 12748858, 2490366, 8063771
transport of L-iduronic acid (cytosol to lysosome) | H+ [cytosol] + L-iduronic acid [cytosol] <=> H+ [lysosome] + L-iduronic acid [lysosome] | several | - | SLC17A5 | -
transport of fatty acid pool (lysosome to cytosol) | fatty acid pool [lysosome] => fatty acid pool [cytosol] | several | - | - | -
transport of fatty acid pool (cytosol to extracellular) | fatty acid pool [cytosol] => fatty acid pool [extracellular] | several | - | - | -
fatty acid pool transport (Cytosol to Peroxisome) | fatty acid pool [cytosol] <=> fatty acid pool [peroxisome] | several | - | - | -
transport of CDP-diacylglycerol-LD-PI pool (lysosome to endoplasmic reticulum) | CDP-diacylglycerol-LD-PI pool [lysosome] => CDP-diacylglycerol-LD-PI pool [endoplasmic reticulum] | several | - | - | -
transport of TAG-LD pool (lysosome to endoplasmic reticulum) | TAG-LD pool [lysosome] => TAG-LD pool [endoplasmic reticulum] | several | - | - | 10856719
transport of TAG-LD pool (cytosol to endoplasmic reticulum) | TAG-LD pool [cytosol] <=> TAG-LD pool [endoplasmic reticulum] | several | - | DAGLA or DAGLB | 10856719
transport of PI pool (lysosome to endoplasmic reticulum) | PI pool [lysosome] => PI pool [endoplasmic reticulum] | several | - | - | -
transport of PI pool (cytosol to endoplasmic reticulum) | PI pool [cytosol] <=> PI pool [endoplasmic reticulum] | several | - | - | -
transport of PC-LD pool (lysosome to endoplasmic reticulum) | PC-LD pool [lysosome] => PC-LD pool [endoplasmic reticulum] | several | - | - | -
transport of PC-LD pool (cytosol to endoplasmic reticulum) | PC-LD pool [cytosol] <=> PC-LD pool [endoplasmic reticulum] | several | - | PCTP | -
transport of PE-LD pool (lysosome to endoplasmic reticulum) | PE-LD pool [lysosome] => PE-LD pool [endoplasmic reticulum] | several | - | - | -
Transport of Lysophosphatidylethanolamine | 2 PE-LD pool [cytosol] <=> 2 PE-LD pool [endoplasmic reticulum] | several | - | FABP1 | 9555061, 18511927, 9054409, 9082452, 19019918
transport of PS-LD pool (lysosome to endoplasmic reticulum) | PS-LD pool [lysosome] => PS-LD pool [endoplasmic reticulum] | several | - | - | -
transport of PS-LD pool (cytosol to endoplasmic reticulum) | PS-LD pool [cytosol] <=> PS-LD pool [endoplasmic reticulum] | several | - | - | -
transport of 2-lysolecithin pool (lysosome to endoplasmic reticulum) | 2-lysolecithin pool [lysosome] => 2-lysolecithin pool [endoplasmic reticulum] | several | - | - | -
transport of 2-lysolecithin pool (cytosol to endoplasmic reticulum) | 2-lysolecithin pool [cytosol] <=> 2-lysolecithin pool [endoplasmic reticulum] | several | - | - | -
transport of (10Z)-heptadecenoic acid (lysosome to cytosol) | (10Z)-heptadecenoic acid [lysosome] => (10Z)-heptadecenoic acid [cytosol] | several | - | - | -
transport of (11Z,14Z)-eicosadienoic acid (lysosome to cytosol) | (11Z,14Z)-eicosadienoic acid [lysosome] => (11Z,14Z)-eicosadienoic acid [cytosol] | several | - | - | -
transport of (11Z,14Z,17Z)-eicosatrienoic acid (lysosome to cytosol) | (11Z,14Z,17Z)-eicosatrienoic acid [lysosome] => (11Z,14Z,17Z)-eicosatrienoic acid [cytosol] | several | - | - | -
transport of (13Z)-eicosenoic acid (lysosome to cytosol) | (13Z)-eicosenoic acid [lysosome] => (13Z)-eicosenoic acid [cytosol] | several | - | - | -
transport of (13Z)-octadecenoic acid (lysosome to cytosol) | (13Z)-octadecenoic acid [lysosome] => (13Z)-octadecenoic acid [cytosol] | several | - | - | -
transport of (13Z,16Z)-docosadienoic acid (lysosome to cytosol) | (13Z,16Z)-docosadienoic acid [lysosome] => (13Z,16Z)-docosadienoic acid [cytosol] | several | - | - | -
transport of (4Z,7Z,10Z,13Z,16Z)-DPA (lysosome to cytosol) | (4Z,7Z,10Z,13Z,16Z)-DPA [lysosome] => (4Z,7Z,10Z,13Z,16Z)-DPA [cytosol] | several | - | - | -
transport of (6Z,9Z)-octadecadienoic acid (lysosome to cytosol) | (6Z,9Z)-octadecadienoic acid [lysosome] => (6Z,9Z)-octadecadienoic acid [cytosol] | several | - | - | -
transport of (6Z,9Z,12Z,15Z,18Z)-TPA (lysosome to cytosol) | (6Z,9Z,12Z,15Z,18Z)-TPA [lysosome] => (6Z,9Z,12Z,15Z,18Z)-TPA [cytosol] | several | - | - | -
transport of (6Z,9Z,12Z,15Z,18Z,21Z)-THA (lysosome to cytosol) | (6Z,9Z,12Z,15Z,18Z,21Z)-THA [lysosome] => (6Z,9Z,12Z,15Z,18Z,21Z)-THA [cytosol] | several | - | - | -
transport of (7Z)-octadecenoic acid (lysosome to cytosol) | (7Z)-octadecenoic acid [lysosome] => (7Z)-octadecenoic acid [cytosol] | several | - | - | -
transport of (7Z)-tetradecenoic acid (lysosome to cytosol) | (7Z)-tetradecenoic acid [lysosome] => (7Z)-tetradecenoic acid [cytosol] | several | - | - | -
transport of (9E)-tetradecenoic acid (lysosome to cytosol) | (9E)-tetradecenoic acid [lysosome] => (9E)-tetradecenoic acid [cytosol] | several | - | - | -
transport of (9Z,12Z,15Z,18Z)-TTA (lysosome to cytosol) | (9Z,12Z,15Z,18Z)-TTA [lysosome] => (9Z,12Z,15Z,18Z)-TTA [cytosol] | several | - | - | -
transport of (9Z,12Z,15Z,18Z,21Z)-TPA (lysosome to cytosol) | (9Z,12Z,15Z,18Z,21Z)-TPA [lysosome] => (9Z,12Z,15Z,18Z,21Z)-TPA [cytosol] | several | - | - | -
transport of 10,13,16,19-docosatetraenoic acid (lysosome to cytosol) | 10,13,16,19-docosatetraenoic acid [lysosome] => 10,13,16,19-docosatetraenoic acid [cytosol] | several | - | - | -
transport of (10Z,13Z,16Z)-docosatrienoic acid (lysosome to cytosol) | (10Z,13Z,16Z)-docosatrienoic acid [lysosome] => (10Z,13Z,16Z)-docosatrienoic acid [cytosol] | several | - | - | -
transport of 12,15,18,21-tetracosatetraenoic acid (lysosome to cytosol) | 12,15,18,21-tetracosatetraenoic acid [lysosome] => 12,15,18,21-tetracosatetraenoic acid [cytosol] | several | - | - | -
transport of 13,16,19-docosatrienoic acid (lysosome to cytosol) | 13,16,19-docosatrienoic acid [lysosome] => 13,16,19-docosatrienoic acid [cytosol] | several | - | - | -
transport of 7-palmitoleic acid (lysosome to cytosol) | 7-palmitoleic acid [lysosome] => 7-palmitoleic acid [cytosol] | several | - | - | -
transport of 8,11-eicosadienoic acid (lysosome to cytosol) | 8,11-eicosadienoic acid [lysosome] => 8,11-eicosadienoic acid [cytosol] | several | - | - | -
transport of 9-eicosenoic acid (lysosome to cytosol) | 9-eicosenoic acid [lysosome] => 9-eicosenoic acid [cytosol] | several | - | - | -
transport of 9-heptadecylenic acid (lysosome to cytosol) | 9-heptadecylenic acid [lysosome] => 9-heptadecylenic acid [cytosol] | several | - | - | -
transport of adrenic acid (lysosome to cytosol) | adrenic acid [lysosome] => adrenic acid [cytosol] | several | - | - | -
transport of arachidonate (lysosome to cytosol) | arachidonate [lysosome] => arachidonate [cytosol] | several | - | - | -
transport of behenic acid (lysosome to cytosol) | behenic acid [lysosome] => behenic acid [cytosol] | several | - | - | -
transport of cerotic acid (lysosome to cytosol) | cerotic acid [lysosome] => cerotic acid [cytosol] | several | - | - | -
transport of cis-cetoleic acid (lysosome to cytosol) | cis-cetoleic acid [lysosome] => cis-cetoleic acid [cytosol] | several | - | - | -
transport of cis-erucic acid (lysosome to cytosol) | cis-erucic acid [lysosome] => cis-erucic acid [cytosol] | several | - | - | -
transport of cis-gondoic acid (lysosome to cytosol) | cis-gondoic acid [lysosome] => cis-gondoic acid [cytosol] | several | - | - | -
transport of cis-vaccenic acid (lysosome to cytosol) | cis-vaccenic acid [lysosome] => cis-vaccenic acid [cytosol] | several | - | - | -
transport of DHA (lysosome to cytosol) | DHA [lysosome] => DHA [cytosol] | several | - | - | -
transport of dihomo-gamma-linolenate (lysosome to cytosol) | dihomo-gamma-linolenate [lysosome] => dihomo-gamma-linolenate [cytosol] | several | - | - | -
transport of DPA (lysosome to cytosol) | DPA [lysosome] => DPA [cytosol] | several | - | - | -
transport of eicosanoate (lysosome to cytosol) | eicosanoate [lysosome] => eicosanoate [cytosol] | several | - | - | -
transport of elaidate (lysosome to cytosol) | elaidate [lysosome] => elaidate [cytosol] | several | - | - | -
transport of EPA (lysosome to cytosol) | EPA [lysosome] => EPA [cytosol] | several | - | - | -
transport of gamma-linolenate (lysosome to cytosol) | gamma-linolenate [lysosome] => gamma-linolenate [cytosol] | several | - | - | -
transport of heneicosanoic acid (lysosome to cytosol) | heneicosanoic acid [lysosome] => heneicosanoic acid [cytosol] | several | - | - | -
transport of lauric acid (lysosome to cytosol) | lauric acid [lysosome] => lauric acid [cytosol] | several | - | - | -
transport of lignocerate (lysosome to cytosol) | lignocerate [lysosome] => lignocerate [cytosol] | several | - | - | -
transport of linoleate (lysosome to cytosol) | linoleate [lysosome] => linoleate [cytosol] | several | - | - | -
transport of linolenate (lysosome to cytosol) | linolenate [lysosome] => linolenate [cytosol] | several | - | - | -
transport of margaric acid (lysosome to cytosol) | margaric acid [lysosome] => margaric acid [cytosol] | several | - | - | -
transport of mead acid (lysosome to cytosol) | mead acid [lysosome] => mead acid [cytosol] | several | - | - | -
transport of myristic acid (lysosome to cytosol) | myristic acid [lysosome] => myristic acid [cytosol] | several | - | - | -
transport of nervonic acid (lysosome to cytosol) | nervonic acid [lysosome] => nervonic acid [cytosol] | several | - | - | -
transport of nervonic acid (cytosol to extracellular) | ATP [cytosol] + H2O [cytosol] + nervonic acid [cytosol] => ADP [cytosol] + H+ [cytosol] + nervonic acid [extracellular] + Pi [cytosol] | several | - | - | -
transport of nervonic acid (extracellular to cytosol) | nervonic acid [extracellular] => nervonic acid [cytosol] | several | - | SLC27A6 or FABP3 or SLC27A1 or CD36 or SLC27A3 or FABP2 or FABP1 or FABP7 or FABP5 or SLC27A4 or FABP6 or FABP4 or FABP12 or FABP9 | -
transport of nervonic acid (extracellular to cytosol) | Na+ [extracellular] + nervonic acid [extracellular] => Na+ [cytosol] + nervonic acid [cytosol] | several | - | SLC27A6 or SLC27A1 or SLC27A3 or SLC27A4 | -
Transport of 15-Tetracosenoate, Diffusion | ATP [cytosol] + H2O [cytosol] + nervonic acid [extracellular] => ADP [cytosol] + H+ [cytosol] + nervonic acid [cytosol] + Pi [cytosol] | several | - | SLC27A5 or SLC27A6 or SLC27A1 or SLC27A2 or SLC27A3 or SLC27A4 | 16868315, 17901542, 16357361, 17495600
transport of nonadecylic acid (lysosome to cytosol) | nonadecylic acid [lysosome] => nonadecylic acid [cytosol] | several | - | - | -
transport of nonadecylic acid (cytosol to extracellular) | ATP [cytosol] + H2O [cytosol] + nonadecylic acid [cytosol] => ADP [cytosol] + H+ [cytosol] + nonadecylic acid [extracellular] + Pi [cytosol] | several | - | ABCA1 | -
transport of nonadecylic acid (extracellular to cytosol) | nonadecylic acid [extracellular] => nonadecylic acid [cytosol] | several | - | SLC27A6 or FABP3 or SLC27A1 or CD36 or SLC27A3 or FABP2 or FABP1 or FABP7 or FABP5 or SLC27A4 or FABP6 or FABP4 or FABP12 or FABP9 | -
transport of oleate (lysosome to cytosol) | oleate [lysosome] => oleate [cytosol] | several | - | - | -
transport of oleate (cytosol to extracellular) | ATP [cytosol] + H2O [cytosol] + oleate [cytosol] => ADP [cytosol] + H+ [cytosol] + oleate [extracellular] + Pi [cytosol] | several | - | ABCA1 | 16858612
transport of oleate (extracellular to cytosol) | oleate [extracellular] => oleate [cytosol] | several | - | SLC27A6 or FABP3 or SLC27A1 or CD36 or SLC27A3 or FABP2 or FABP1 or FABP7 or FABP5 or SLC27A4 or FABP6 or FABP4 or FABP12 or FABP9 | 12883891, 12856180, 11023036, 1554704, 18021224, 4553030, 793184, 8725559, 8781017, 12739169
transport of oleate (extracellular to cytosol) | Na+ [extracellular] + oleate [extracellular] => Na+ [cytosol] + oleate [cytosol] | several | - | SLC27A6 or SLC27A1 or SLC27A3 or SLC27A4 | -
Uptake of Octadecenoate | ATP [cytosol] + CoA [cytosol] + oleate [extracellular] => AMP [cytosol] + oleoyl-CoA [cytosol] + PPi [cytosol] | several | 6.2.1.3 | SLC27A4 | 10518211, 20086080, 12856180, 26635907
Fatty Acid Intracellular Transport | oleoyl-CoA [cytosol] <=> oleoyl-CoA [peroxisome] | several | - | - | -
Postulated Transport Reaction | oleoyl-CoA [cytosol] <=> oleoyl-CoA [mitochondria] | several | - | - | -
transport of omega-3-arachidonic acid (lysosome to cytosol) | omega-3-arachidonic acid [lysosome] => omega-3-arachidonic acid [cytosol] | several | - | - | -
transport of omega-3-arachidonic acid (cytosol to extracellular) | ATP [cytosol] + H2O [cytosol] + omega-3-arachidonic acid [cytosol] => ADP [cytosol] + H+ [cytosol] + omega-3-arachidonic acid [extracellular] + Pi [cytosol] | several | - | - | -
transport of omega-3-arachidonic acid (extracellular to cytosol) | omega-3-arachidonic acid [extracellular] => omega-3-arachidonic acid [cytosol] | several | - | SLC27A6 or FABP3 or SLC27A1 or CD36 or SLC27A3 or FABP2 or FABP1 or FABP7 or FABP5 or SLC27A4 or FABP6 or FABP4 or FABP12 or FABP9 | -
transport of palmitate (lysosome to cytosol) | palmitate [lysosome] => palmitate [cytosol] | several | - | - | -
transport of palmitolate (lysosome to cytosol) | palmitolate [lysosome] => palmitolate [cytosol] | several | - | - | -
transport of pentadecylic acid (lysosome to cytosol) | pentadecylic acid [lysosome] => pentadecylic acid [cytosol] | several | - | - | -
transport of pentadecylic acid (cytosol to extracellular) | ATP [cytosol] + H2O [cytosol] + pentadecylic acid [cytosol] => ADP [cytosol] + H+ [cytosol] + pentadecylic acid [extracellular] + Pi [cytosol] | several | - | - | -
transport of pentadecylic acid (extracellular to cytosol) | pentadecylic acid [extracellular] => pentadecylic acid [cytosol] | several | - | SLC27A6 or FABP3 or SLC27A1 or CD36 or SLC27A3 or FABP2 or FABP1 or FABP7 or FABP5 or SLC27A4 or FABP6 or FABP4 or FABP12 or FABP9 | -

Subsystem: Transport reactions